RBBP6: pathway-derived functional interactions
Reactome functional interaction network. Organism: Homo sapiens.

RBBP6 acts on [catalysis, same complex, shared input] UBE2A.
RBBP6 acts on and is acted on by [catalysis, same complex, shared input] RPS27A, UBA52, UBB, UBC.
RBBP6 acts on and is acted on by [catalysis, shared input] BTRC, CCNF, CUL1, DTX3L, FBXL12, FBXL13, FBXL14, FBXL15, FBXL16, FBXL18, FBXL19, FBXL20, FBXL21P, FBXL22, FBXL3, FBXL4, FBXL5, FBXL7, FBXL8, FBXO10, FBXO11, FBXO15, FBXO17, FBXO2, FBXO21, FBXO22, FBXO27, FBXO30, FBXO31, FBXO32, FBXO4, FBXO40, FBXO41, FBXO44, FBXO6, FBXO7, FBXO9, FBXW10, FBXW11, FBXW12, FBXW2, FBXW4, FBXW5, FBXW7, FBXW8, FBXW9, HECTD2, HERC5, HERC6, HUWE1, LMO7, LONRF1, MIB2, MYLIP, NEDD4L, RBCK1, RBX1, RLIM, RNF114, RNF115, RNF144B, RNF19A, RNF19B, RNF213, RNF217, SIAH1, SIAH2, SKP1, SKP2, SMURF2, SPSB1, TRIM21, TRIM36, TRIM69, TRIP12, UBR2, UNKL, WSB1, ZNRF1, ZNRF2.